METTL1
Organism: Homo sapiens

Complexes listed under this subunit:
1. METTL1 x2 [PDB; PDB:7ogj]
2. tRNA Methyltransferase Complex: WDR4, METTL1 [Compleat, ComplexPortal, PDB, hu.MAP3; PMID 12403464, 14755292, 36599985; PDB:8eg0, PDB:8d58, PDB:8cth, PDB:8d9k, PDB:7u20, PDB:8h0n, PDB:8cti, PDB:8d9l]